Curated lipid reactions of one Mus musculus enzyme (SwissLipids):

- 1 (9Z)-octadecenoate + 1 L-phenylalanine => 1 N-(9Z-octadecenoyl)-L-phenylalanine + 1 H2O [RHEA:51301]
- 1 (5Z,8Z,11Z,14Z)-eicosatetraenoate + 1 L-phenylalanine => 1 N-(5Z,8Z,11Z,14Z-eicosatetraenoyl)-L-phenylalanine + 1 H2O [RHEA:51313]
- H2O + N-(9Z-octadecenoyl)-L-phenylalanine => (9Z)-octadecenoate + L-phenylalanine [RHEA:51302]
- H2O + N-(9Z-octadecenoyl)glycine => (9Z)-octadecenoate + glycine [RHEA:51318]
- 1 H2O + 1 N-(9Z-octadecenoyl)-L-serine => 1 (9Z)-octadecenoate + 1 L-serine [RHEA:51353]
- 1 H2O + 1 N-(9Z-octadecenoyl)-L-glutamine => 1 (9Z)-octadecenoate + 1 L-glutamine [RHEA:51357]
- 1 N-(9Z-octadecenoyl)-L-leucine + 1 H2O => 1 (9Z)-octadecenoate + 1 L-leucine [RHEA:51361]
- 1 (5Z,8Z,11Z,14Z)-eicosatetraenoate + 1 L-leucine => 1 N-(5Z,8Z,11Z,14Z-eicosatetraenoyl)-L-leucine + 1 H2O [RHEA:51445]
- 1 H2O + 1 N-(9Z-octadecenoyl)-L-leucine <= 1 L-leucine + 1 (9Z)-octadecenoate [RHEA:51362]
- H2O + N-(5Z,8Z,11Z,14Z)-eicosatetraenoyl-glycine => (5Z,8Z,11Z,14Z)-eicosatetraenoate + glycine [RHEA:64109]
- (5Z,8Z,11Z,14Z)-eicosatetraenoate + glycine <= H2O + N-(5Z,8Z,11Z,14Z)-eicosatetraenoyl-glycine [RHEA:64110]
- H2O + N-(5Z,8Z,11Z,14Z-eicosatetraenoyl)-L-serine => (5Z,8Z,11Z,14Z)-eicosatetraenoate + L-serine [RHEA:64117]
- (5Z,8Z,11Z,14Z)-eicosatetraenoate + L-serine <= H2O + N-(5Z,8Z,11Z,14Z-eicosatetraenoyl)-L-serine [RHEA:64118]
- H2O + N-hexadecanoyl-L-phenylalanine => hexadecanoate + L-phenylalanine [RHEA:64125]
- H2O + N-octadecanoyl-L-phenylalanine => L-phenylalanine + octadecanoate [RHEA:64129]
- H2O + N-(4Z,7Z,10Z,13Z,16Z,19Z-docosahexaenoyl)-L-phenylalanine => (4Z,7Z,10Z,13Z,16Z,19Z)-docosahexaenoate + L-phenylalanine [RHEA:64133]
- H2O + N-(9Z-octadecenoyl)-L-asparagine => (9Z)-octadecenoate + L-asparagine [RHEA:64137]
- H2O + N-(9Z-octadecenoyl)-L-lysine => (9Z)-octadecenoate + L-lysine [RHEA:64193]
- H2O + N-(9Z-octadecenoyl)-L-methionine => (9Z)-octadecenoate + L-methionine [RHEA:64145]
- H2O + N-(9Z-octadecenoyl)-L-tryptophan => (9Z)-octadecenoate + L-tryptophan [RHEA:64177]
- H2O + N-(9Z-octadecenoyl)-L-tyrosine => (9Z)-octadecenoate + L-tyrosine [RHEA:64185]
- H2O + N-(5Z,8Z,11Z,14Z-eicosatetraenoyl)-L-phenylalanine => (5Z,8Z,11Z,14Z)-eicosatetraenoate + L-phenylalanine [RHEA:51314]

The entry described above is Pm20d1 (N-fatty-acyl-amino acid synthase/hydrolase PM20D1, Q8C165), Mus musculus.